Pathway: ADP-L-glycero-beta-D-manno-heptose biosynthesis
Organism: Yersinia pseudotuberculosis serotype I (strain IP32953)

Class: Nucleotide-sugar biosynthesis

Sub-pathway: ADP-L-glycero-beta-D-manno-heptose from D-glycero-beta-D-manno-heptose 7-phosphate
Step 1 of 4: Bifunctional protein HldE, gene hldE (YPTB3407), UniProt Q665V3, EC 2.7.1.167, 2.7.7.70
  D-glycero-beta-D-manno-heptose 7-phosphate + ATP = D-glycero-beta-D-manno-heptose 1,7-bisphosphate + ADP + H(+) [RHEA:27473]
  D-glycero-beta-D-manno-heptose 1-phosphate + ATP + H(+) = ADP-D-glycero-beta-D-manno-heptose + diphosphate [RHEA:27465]
  Function: Catalyzes the phosphorylation of D-glycero-D-manno-heptose 7-phosphate at the C-1 position to selectively form D-glycero-beta-D-manno-heptose-1,7-bisphosphate.
  Function: Catalyzes the ADP transfer from ATP to D-glycero-beta-D-manno-heptose 1-phosphate, yielding ADP-D-glycero-beta-D-manno-heptose.
  Evidence for the pathway: by sequence model
Step 3 of 4: Bifunctional protein HldE, gene hldE (YPTB3407), UniProt Q665V3, EC 2.7.1.167, 2.7.7.70
  D-glycero-beta-D-manno-heptose 7-phosphate + ATP = D-glycero-beta-D-manno-heptose 1,7-bisphosphate + ADP + H(+) [RHEA:27473]
  D-glycero-beta-D-manno-heptose 1-phosphate + ATP + H(+) = ADP-D-glycero-beta-D-manno-heptose + diphosphate [RHEA:27465]
  Evidence for the pathway: by sequence model
Step 4 of 4: ADP-L-glycero-D-manno-heptose-6-epimerase, gene hldD (YPTB0055), UniProt Q66GC7, EC 5.1.3.20
  ADP-D-glycero-beta-D-manno-heptose = ADP-L-glycero-beta-D-manno-heptose [RHEA:17577]
  Cofactors: NADP(+)
  Evidence for the pathway: by sequence model
